SUMOylation of nuclear envelope proteins

Organism: Homo sapiens
Source: Reactome R-HSA-9793242

Part of: SUMO E3 ligases SUMOylate target proteins

SUMOylation of RANGAP1 (Mahajan et al. 1997, Lee et al. 1998, Knipscheer et al. 2008) and LMNA (Zhang and Sarge 2008) affect their localization at the nuclear envelope. SUMOylation of NUP153 has unknown consequences (Chow et al. 2012).
References, PMID: 9497385, 18691969, 18606848, 9019411

Steps:

Step 1: Conjugation of SUMO1 to RANGAP1
The majority of RANGAP1 in the cell is conjugated with SUMO1 by the E3 ligase UBE2l (Ubc9) (Knipscheer et al. 1998, Lee et al. 1998). SUMO1 targets RANGAP1 to the nucleoporin RANBP2 (Mahajan et al. 1997).
2 SUMO1:C93-UBE2I [nucleoplasm] + RANGAP1 homodimer [nuclear envelope] → 2 UBE2I [nucleoplasm] + SUMO1:RANGAP1 homodimer [nuclear envelope]
Catalyst: SUMO1:C93-UBE2I [nucleoplasm], SUMO transferase activity (active unit: UBE2I)
Where:
  SUMO1:C93-UBE2I = complex of SUMO1-C93-UBE2I, UBE2I-G97-SUMO1
  SUMO1-C93-UBE2I: with S-(glycyl)-L-cysteine (Cys-Gly) at 93
  UBE2I-G97-SUMO1: with S-(glycyl)-L-cysteine (Cys-Gly) at 97
  RANGAP1 homodimer = complex of 2 RANGAP1
  SUMO1:RANGAP1 homodimer = complex of 2 monoSUMO1-K524-RANGAP1
  monoSUMO1-K524-RANGAP1: with sumoylated lysine at 524
References, PMID: 9497385, 18691969, 9019411
Follows, from another pathway: Transfer of SUMO1 from E1 to UBE2I (UBC9) (in SUMO is transferred from E1 to E2 (UBE2I, UBC9))
Leads on, in another pathway, to: RAN stimulates fusion of nuclear envelope (NE) membranes (in Postmitotic nuclear pore complex (NPC) reformation)

Members (3): RANGAP1, SUMO1, UBE2I